p18-Cdk4 complex
Mus musculus, CORUM

Functions: mitotic cell cycle; regulation of cell cycle; protein binding; negative regulation of protein kinase activity; kinase inhibitor activity
Purification: pull down
Reference: PMID 7739547

Subunits (2):
- Cdk4 (cyclin dependent kinase 4): Cyclin-dependent kinase 4
- Cdkn2c (cyclin dependent kinase inhibitor 2C): Cyclin-dependent kinase 4 inhibitor C
